Pathway figure: Nature and nurture: Confluence of pathway determinism with metabolic and chemical serendipity diversifies Monascus azaphilone pigments
Paper: PMC6470053
Candidate Homo sapiens genes, from OCR of the figure and alias matching: H1-1, H1-5, RC3H1
